Reactions and enzymes of one metabolic pathway
1. NADH + ubiquinone + 6 H+[side 1] = NAD+ + ubiquinol + 7 H+[side 2]
   enzyme: NADH:ubiquinone reductase (H+-translocating) (EC 7.1.1.2) [Homo sapiens NDUFS1, NDUFS2, NDUFS3, NDUFS7, NDUFS8, NDUFV1, NDUFV2, MT-ND1, MT-ND2, MT-ND3, MT-ND4L, MT-ND4; Mus musculus Ndufs1, Ndufs2, Ndufs3, Ndufs7, Ndufs8, Ndufv1, Ndufv2, Mtnd1, mt-Nd2, mt-Nd3, Mtnd4l, Mtnd4; Arabidopsis thaliana At1g79010, At1g16700, EMB1467, NAD7, NAD9, At5g11770, At5g08530, At4g02580, ND1, ND2, ND3, ND4L; Bacillus subtilis subsp. subtilis str. 168 ahpF]; NADH:ubiquinone reductase (Na+-transporting) (EC 7.2.1.1); NADPH dehydrogenase (quinone) (EC 1.6.5.10) [Homo sapiens CBR3, CBR4; Mus musculus Cbr3, Cbr4; Escherichia coli K-12 mdaB, nfsA]; NADH dehydrogenase (quinone) (EC 1.6.5.11); NAD(P)H dehydrogenase (quinone) (EC 1.6.5.2) [Homo sapiens NQO1; Mus musculus Nqo1; Escherichia coli K-12 chrR, kefF, kefG, nfsB, wrbA, qorB; Arabidopsis thaliana FQR1, At4g27270, At4g36750, At5g58800, NQR]; NADH:quinone reductase (non-electrogenic) (EC 1.6.5.9) [Saccharomyces cerevisiae S288C NDE1, NDE2, NDI1; Escherichia coli K-12 ndh; Arabidopsis thaliana NDA1, NDA2, NDB1, NDB2, NDB3, NDB4, NDC1]; NADH dehydrogenase (EC 1.6.99.3); dihydrolipoyl dehydrogenase (EC 1.8.1.4) [Homo sapiens DLD; Mus musculus Dld; Saccharomyces cerevisiae S288C LPD1; Escherichia coli K-12 lpdA; Arabidopsis thaliana LPD1, LPD2; Bacillus subtilis subsp. subtilis str. 168 pdhD, bfmBC, acoL]; alcohol dehydrogenase (EC 1.1.1.1) [Homo sapiens ADH1A, ADH1B, ADH1C, ADH6, ADH7, ADH5; Mus musculus Adh1, Adh7, Adh5; Saccharomyces cerevisiae S288C ADH1, ADH2, ADH3, ADH4, ADH5, SFA1; Escherichia coli K-12 yiaY, adhE, adhP, eutG, frmA; Arabidopsis thaliana ADH1, At1g22430, At1g22440, At1g32780, At1g64710, At4g22110, At5g24760, At5g42250, ADH2]
   note: natural substrates, multi-step reaction
   ids: KEGG R02163; MetaCyc NADH-DEHYDROG-A-RXN,RXN0-5330; SABIO-RK 11397,566; BRENDA BR36921,BS377313
2. succinate + ubiquinone = fumarate + ubiquinol
   enzyme: succinate dehydrogenase (EC 1.3.5.1) [Homo sapiens SDHA, SDHB; Mus musculus Sdha, Sdhb; Saccharomyces cerevisiae S288C SDH1, SDH2, YJL045W; Escherichia coli K-12 frdA, frdB, sdhA, sdhB; Arabidopsis thaliana SDH1-1, SDH1-2, SDH2-1, SDH2-2, SDH2-3; Bacillus subtilis subsp. subtilis str. 168 sdhA, sdhB]
   note: natural substrates
   ids: MetaCyc SUCCINATE-DEHYDROGENASE-UBIQUINONE-RXN; SABIO-RK 11395,11396,258; BRENDA BS258746,BS406705
3. H+ + dioxygen + reduced c-type cytochrome = H+ + H2O + oxidized c-type cytochrome
   enzyme: cytochrome-c oxidase (EC 7.1.1.9) [Homo sapiens MT-CO1, MT-CO2, MT-CO3; Mus musculus Mtco1, Mt-co2, mt-Co3; Saccharomyces cerevisiae S288C COX1, COX2, COX3; Arabidopsis thaliana COX1, COX2, COX3; Bacillus subtilis subsp. subtilis str. 168 ctaD, ctaC, ctaE, ctaF]
   note: natural substrates, generic, protein
   ids: MetaCyc CYTOCHROME-C-OXIDASE-RXN
4. ubiquinol + oxidized c-type cytochrome = H+ + ubiquinone + reduced c-type cytochrome
   enzyme: quinol-cytochrome-c reductase (EC 7.1.1.8) [Homo sapiens CYC1, UQCRFS1; Mus musculus Cyc1, Uqcrfs1; Saccharomyces cerevisiae S288C CYT1, COB, RIP1; Arabidopsis thaliana UCR1-1, UCR1-2]
   note: natural substrates, generic, protein
   ids: MetaCyc 1.10.2.2-RXN
Gene names in square brackets are Swiss-Prot proteins with that EC number.

Pathway: aerobic respiration II (cytochrome c) (yeast) (MetaCyc pathway; reactions matched in BKMS-react)